iCstr1054FB23 (BioModels MODEL2304270001): Arginine and proline metabolism
Organism: Corynebacterium striatum
24 reactions and 10 genes.

reaction | equation | compartment | EC | gene rule | PMID
4ABUTD: 4-Aminobutyraldehyde:NAD+ oxidoreductase | 4-Aminobutanal + H2O + NADP+ <-> 4-Aminobutanoate + 2 H+ + NADPH | default | 1.2.1.3 | I6I11_07350 or I6I11_08925 | -
ABUTD: Aminobutyraldehyde dehydrogenase | 4-Aminobutanal + H2O + NAD+ -> 4-Aminobutanoate + 2 H+ + NADH | default | 1.2.1.-, 1.2.1.19, 1.2.1.3 | I6I11_07350 or I6I11_08925 | -
ADMDC: Adenosylmethionine decarboxylase | S-Adenosyl-L-methionine + H+ -> S-Adenosylmethioninamine + CO2 | default | 4.1.1.50 | - | -
SPMS: Spermidine synthase | S-Adenosylmethioninamine + Putrescine -> 5-Methylthioadenosine + H+ + Spermidine | default | 2.5.1.16 | I6I11_09905 | -
ARGN_1: Arginase | L-Arginine + H2O -> L-Ornithine + Urea | default | 3.5.3.1 | - | -
ORNCD: Ornithine cyclodeaminase | L-Ornithine <-> Ammonium + L-Proline | default | 4.3.1.12 | I6I11_12820 | -
PROD2: Proline dehydrogenase | FAD + L-Proline -> 1-Pyrroline-5-carboxylate + FADH2 + 3 H+ | default | 1.5.-.-, 1.5.99.8 | I6I11_07395 | -
P5CD: 1-pyrroline-5-carboxylate dehydrogenase | 1-Pyrroline-5-carboxylate + 2 H2O + NAD+ -> L-Glutamate + H+ + NADH | default | 1.2.1.88, 1.5.1.12 | I6I11_07395 | -
GLU5K: Glutamate 5-kinase | ATP + L-Glutamate -> ADP + L-Glutamate 5-phosphate | default | 2.7.2.11 | I6I11_05745 | -
G5SD: Glutamate-5-semialdehyde dehydrogenase | L-Glutamate 5-phosphate + H+ + NADPH -> L-Glutamate 5-semialdehyde + NADP+ + Phosphate | default | 1.2.1.41 | I6I11_05705 | -
G5SADs: L-glutamate 5-semialdehyde dehydratase (spontaneous) | L-Glutamate 5-semialdehyde -> 1-Pyrroline-5-carboxylate + H2O + H+ | default | - | none (spontaneous) | -
P5CR: Pyrroline-5-carboxylate reductase | 1-Pyrroline-5-carboxylate + 2 H+ + NADPH -> NADP+ + L-Proline | default | 1.5.1.2 | I6I11_10900 | -
P5CRx: Pyrroline-5-carboxylate reductase(nadh) | 1-Pyrroline-5-carboxylate + 2 H+ + NADH -> NAD+ + L-Proline | default | 1.5.1.2, 1.5.99.8 | I6I11_10900 | -
PUTA3 | L-Glutamate 5-semialdehyde + H2O + NAD+ -> L-Glutamate + 2 H+ + NADH | default | 1.2.1.88, 1.5.1.12 | I6I11_07395 | -
ORNDC: Ornithine Decarboxylase | H+ + L-Ornithine -> CO2 + Putrescine | default | 4.1.1.17 | I6I11_11260 | -
PTRCAT1: Putrescine acetyltransferase | Acetyl-CoA + Putrescine -> N Acetylputrescine + CoA + H+ | default | 2.3.1.57 | - | -
APRTO2: N acetylputrescine oxygen oxireductase  deaminating | N Acetylputrescine + H2O + O2 -> Hydrogen peroxide + N4 Acetylaminobutanal + Ammonium | default | 1.4.3.4 | I6I11_12875 | -
NABTNO: N4 AcetylaminobutanalNAD oxidoreductase | H2O + N4 Acetylaminobutanal + NAD+ -> 4 Acetamidobutanoate + 2 H+ + NADH | default | 1.2.1.3 | I6I11_07350 or I6I11_08925 | -
AABTN: 4 acetamidobutyrate deacetylase | 4 Acetamidobutanoate + H2O -> 4-Aminobutanoate + Acetate | default | 3.5.1.63 | - | -
ARUH: L Arginine pyruvate transaminase | L-Arginine + Pyruvate <-> 2-Oxoarginine + L-Alanine | default | 2.6.1.84 | - | -
HPROx: Trans-4-Hydroxy-L-proline:NAD+ 5-oxidoreductase Arginine and proline metabolism EC:1.5.1.2 | Trans 4 Hydroxy L proline + NAD+ <-> L 1 Pyrroline 3 hydroxy 5 carboxylate + 2 H+ + NADH | default | 1.5.1.12, 1.5.1.2 | I6I11_07395 | -
PHCD: L-1-pyrroline-3-hydroxy-5-carboxylate dehydrogenase | L 1 Pyrroline 3 hydroxy 5 carboxylate + 2 H2O + NAD+ -> L erythro 4 Hydroxyglutamate + H+ + NADH | default | 1.2.1.88, 1.5.1.12 | I6I11_07395 | -
4HGLSD | L 4 Hydroxyglutamate semialdehyde + H2O + NAD+ <-> L erythro 4 Hydroxyglutamate + 2 H+ + NADH | default | 1.2.1.88 | I6I11_07395 | -
PHCHGS | L 1 Pyrroline 3 hydroxy 5 carboxylate + H2O + H+ <-> L 4 Hydroxyglutamate semialdehyde | default | - | - | -